MNXR180305: TR_met466_c_m

Reaction: 1D-myo-inositol 3,4,5,6-tetrakisphosphate (MNXM1101893) [side 1] = 1D-myo-inositol 3,4,5,6-tetrakisphosphate (MNXM1101893) [side 2]
Mass and charge balanced. Transport between compartments.
Compounds:
- 1D-myo-inositol 3,4,5,6-tetrakisphosphate (MNXM1101893; chebi:57539), C6H8O18P4, charge -8, SMILES O=P([O-])([O-])O[C@H]1[C@H](OP(=O)([O-])[O-])[C@@H](OP(=O)([O-])[O-])[C@@H](O)[C@@H](O)[C@@H]1OP(=O)([O-])[O-]

The same reaction in each source database:
- ModelSEED rxn33369 (TR_met466_c_m): Inositol 3,4,5,6-tetrakisphosphate [inside] = Inositol 3,4,5,6-tetrakisphosphate [outside]
